Pathway figure: JAK-STAT signaling and the generation of Th1 and Th2 cells
Paper: JAK-STAT signaling in asthma. Alessandra B. Pernis, et al. J Clin Invest. 2002 May 15;109(10):1279-1283. PMC150988, F1
Possible Homo sapiens genes, matched automatically to the figure's text: STAT4, STAT6, JAK1

Caption: JAK-STAT signaling and the generation of Th1 and Th2 cells. Following antigen presentation, a naive CD4+ T cell will differentiate along the Th1 or Th2 pathway, depending on the nature of the cytokines it contacts. Signaling through the IL-12 receptor (red pathway) and its associated Jak and Stat proteins culminates in the expression of Th1-specific gene products, particularly the cytokine interferon-γ (IFN-γ) Conversely, IL-4 activates a distinct receptor complex, containing different Jaks and Stats, and favors the expression of Th2 cytokines and other gene products (black pathway). These pathways can regulate one another at the transcriptional level. In particular, the transcription factor GATA3, whose expression is induced by IL4 signaling, is essential for the transactivation of other Th2-associated genes, such as those for Th2 cytokines and chemokine receptors. Another transcription factor, T-BET, is induced by IFN-γ (and therefore indirectly by IL-12 stimulation) and also favors expression of this cytokine — thus establishing a positive feedback loop that supports Th1 polarization. In addition, T-BET silences expression of Th2-associated genes. Polarization toward the Th2 response leads to the expression of various cytokines — IL-4, IL-5, IL-6, IL-10, and IL-13 — that contribute to the pathologies seen in asthma.
